EPN2-AS1 (Homo sapiens): relations recorded in Comparative Toxicogenomics Database

EPN2-AS1 is affected by Lactic Acid [PMID 30851411].